There is an interdependence between the MEK-ERK signaling pathway and  the amino acid response pathway
MEK Signaling Is Required for Phosphorylation of eIF2α following  Amino Acid Limitation of HepG2 Human Hepatoma  Cells. Michelle M. Thiaville, et al. J Biol Chem. 2008 Apr 18;283(16):10848-10857. PMC2447663, F9

There is an interdependence between the MEK-ERK signaling pathway and the amino acid response pathway. The diagram depicts activation of the MEK-ERK pathway by amino acid limitation and the function of the MEK/ERK pathway to permit or enhance the GCN2-dependent phosphorylation of eIF2α.
